Biosynthesis of bacitracin in Bacillus licheniformis

Organism: Bacillus licheniformis (NCBI taxon 1402)
Biosynthetic class: NRPS, Type I
Locus: AF007865.2
Annotation: completeness unknown, quality questionable.

Compounds
bacitracin: C66H103N17O16S, 1421.7489 Da; SMILES CCC(C)C1C(=O)NC(C(=O)NC(C(=O)NC(C(=O)NC(C(=O)NCCCCC(C(=O)NC(C(=O)N1)CCCN)NC(=O)C(C(C)CC)NC(=O)C(CCC(=O)O)NC(=O)C(CC(C)C)NC(=O)C2CSC(=N2)C(C(C)CC)N)CC(=O)N)CC(=O)O)CC3=CN=CN3)CC4=CC=CC=C4; bioactivity: antibacterial; database ids pubchem:65281

Genes, in cluster order
bacT (AAD21211.1; 234 aa, + strand): BacT. predicted role: biosynthetic, additional; domain order Thioesterase
bacA (AAC06346.1; 5255 aa, + strand): bacitracin synthetase 1. predicted role: biosynthetic; domain order AMP-binding - PCP - Heterocyclization - AMP-binding - PCP - Condensation_LCL - AMP-binding - PCP - Condensation_LCL - AMP-binding - PCP - Epimerization - TIGR01720 - Condensation_DCL - AMP-binding - PCP
bacB (AAC06347.1; 2607 aa, + strand): bacitracin synthetase 2. predicted role: biosynthetic; domain order Condensation_LCL - AMP-binding - PCP - Condensation_LCL - AMP-binding - PCP - Epimerization - TIGR01720
bacC (AAC06348.1; 6359 aa, + strand): bacitracin synthetase 3. predicted role: biosynthetic; domain order NRPS-COM_Nterm - Condensation_DCL - AMP-binding - PCP - Condensation_LCL - AMP-binding - PCP - Epimerization - TIGR01720 - Condensation_DCL - AMP-binding - PCP - Condensation_LCL - AMP-binding - PCP - Epimerization - TIGR01720 - Condensation_DCL - AMP-binding - PCP - Thioesterase
bacR (AAD21216.2; 238 aa, + strand): BacR. predicted role: regulatory
bacS (AAD21212.2; 348 aa, + strand): BacS. predicted role: regulatory
bcrA (AAD21213.1; 306 aa, + strand): BcrA. predicted role: transport
bcrB (AAD21214.1; 208 aa, + strand): BcrB
bcrC (AAD21215.1; 203 aa, + strand): BcrC

Assembly line
Modules named Unk have no recorded position, so they may be out of order or listed twice.
Module Unk01 on bacA (NRPS type1): adenylation selecting isoleucine
Module Unk02 on bacA (NRPS type1): adenylation selecting cysteine
Module Unk03 on bacA (NRPS type1): adenylation selecting leucine
Module Unk04 on bacA (NRPS type1): adenylation selecting glutamic acid
Module Unk05 on bacA (NRPS type1): adenylation selecting isoleucine
Module Unk06 on bacB (NRPS type1): adenylation selecting lysine [Structure-based inference [doi:10.1002/bms.1200230204, doi:10.1016/s1074-5521(97)90301-x]]
Module Unk07 on bacB (NRPS type1): adenylation selecting ornithine
Module Unk08 on bacC (NRPS type1): adenylation selecting isoleucine
Module Unk09 on bacC (NRPS type1): adenylation selecting phenylalanine [Structure-based inference [doi:10.1002/bms.1200230204, doi:10.1016/s1074-5521(97)90301-x]]
Module Unk10 on bacC (NRPS type1): adenylation selecting histidine [Structure-based inference [doi:10.1002/bms.1200230204, doi:10.1016/s1074-5521(97)90301-x]]
Module Unk11 on bacC (NRPS type1): adenylation selecting aspartic acid
Module Unk12 on bacC (NRPS type1): adenylation selecting asparagine

References: PMID 9427658, doi:10.1002/bms.1200230204, doi:10.1016/s1074-5521(97)90301-x